Organism: Homo sapiens

Receptors in cell-cell communication lists:
CD48 (CD48 antigen): listed by Baccin 2019 (via LIANA), Cellinker (via LIANA), ConnectomeDB2025, connectomeDB2020; most lists have ligand and receptor the other way round; plasma membrane ligand; PMID 26697006, 9841922
IYD (Iodotyrosine deiodinase 1): listed by Cellinker (via LIANA), NicheNet v2
MUC15 (Mucin-15): listed by Cellinker (via LIANA), NicheNet v2
CD79B (B-cell antigen receptor complex-associated protein beta chain): listed by NicheNet v2
CSF3R (Granulocyte colony-stimulating factor receptor): listed by NicheNet v2
LAT (Linker for activation of T-cells family member 1): listed by NicheNet v2

Ligand: CD244
Protein name: Natural killer cell receptor 2B4